probable secretion pathway ATPase (PA5210); also called hxrA

Organism: Pseudomonas aeruginosa PAO1
Location: Cytoplasmic
General function: transport
Specific function: ATP binding